carnitine carboxy-lyase
KEGG reaction R02398

## Equation
Carnitine <=> 2-Methylcholine + CO2

## Compounds
* CO2 (C00011, CO2)
* Carnitine (C00487, C7H16NO3)
* 2-Methylcholine (C02224, C6H16NO)

## Substrate-product pairs
* Carnitine / 2-Methylcholine (RC00282)

## Enzymes
* carnitine decarboxylase (EC 4.1.1.42)

## Cross-references
* RHEA: 21579
